One subsystem of Recon3D flux-consistent model, a genome-scale metabolic model of Homo sapiens, version 3.01: 18 reactions and 3 genes.

- H2O + 0.1 Dolichyl Phosphate -> Orthophosphate + 0.1 Dolichol, Human Uterine Homolog in the endoplasmic reticulum. Dolichyl-Phosphate-Glucose-Glycolipid Alpha-Glucosyltransferase (Uterus), encoded by ALG10. EC 2.4.1.- NCD
- 0.1 Dolichol, Human Uterine Homolog [endoplasmic reticulum] <-> 0.1 Dolichol, Human Uterine Homolog [cytosol]. Dolichol Diffusion, Human (Uterus), no gene assigned.
- Cytidine-5'-Triphosphate + 0.1 Dolichol, Human Uterine Homolog -> H+ + Cytidine-5'-DIphosphate + 0.1 Dolichyl Phosphate in the cytosol. Dolichol Kinase, Human (Uterus) (EC 2.7.1.108), no gene assigned.
- Guanosine-Diphosphate-Alpha-D-Mannose + 0.1 Dolichyl Phosphate -> GDP + 0.1 Dolichyl Phosphate D-Mannose, Human Uterine Homolog in the cytosol. Dolichyl-Phosphate-Mannose-Glycolipid Alpha-Mannosyltransferase (Uterus) (EC 2.4.1.130), encoded by ALG12.
- 0.1 Dolichyl Phosphate D-Mannose, Human Uterine Homolog [cytosol] -> 0.1 Dolichyl Phosphate D-Mannose, Human Uterine Homolog [endoplasmic reticulum]. Dolichol-Phosphate Mannose Flippase (Uterus), no gene assigned. PMID 12137737.
- 0.1 Dolichyl Phosphate [endoplasmic reticulum] -> 0.1 Dolichyl Phosphate [cytosol]. Dolichyl-Phosphate-Mannose-Glycolipid Alpha-Mannosyltransferase (Uterus), no gene assigned.
- Isopentenyl Diphosphate + Farnesyl Diphosphate -> Diphosphate + Trans,Trans,Cis-Geranylgeranyl Diphosphate in the cytosol. Farnesyltranstransferase (Trans, Trans, Cis-Geranylgeranyl Diphosphate-Generating) (EC 6.3.2.17), no gene assigned. EC 2.5.1.- NCD
- 17.6 Isopentenyl Diphosphate + Trans,Trans,Cis-Geranylgeranyl Diphosphate -> 17.6 Diphosphate + 0.1 Dehydrodolichol Diphosphate, Human Liver Homolog in the cytosol. Geranylgeranyltransferase (Liver), no gene assigned.
- H2O + 0.1 Dehydrodolichol Diphosphate, Human Liver Homolog -> H+ + Orthophosphate + 0.1 Dehydrodolichol Phosphate, Human Liver Homolog in the cytosol. Dehydrodolichol Diphosphate Phosphatase (Liver), no gene assigned. PMID 11425794.
- H2O + 0.1 Dehydrodolichol Phosphate, Human Liver Homolog -> Orthophosphate + 0.1 Dehydrodolichol, Human Liver Homolog in the cytosol. Dehydrodolichol Phosphate Phosphatase (Liver), no gene assigned. PMID 11425794.
- H+ + NADPH + 0.1 Dehydrodolichol, Human Liver Homolog -> NADP+ + 0.1 Dolichol, Human Liver Homolog in the cytosol. Dehydrodolichol Reductase (Liver), no gene assigned. PMID 11425794.
- 0.1 Dolichol, Human Liver Homolog [endoplasmic reticulum] <-> 0.1 Dolichol, Human Liver Homolog [cytosol]. Dolichol Diffusion, Human (Liver), no gene assigned.
- Cytidine-5'-Triphosphate + 0.1 Dolichol, Human Liver Homolog -> H+ + Cytidine-5'-DIphosphate + 0.1 Dolichyl Phosphate in the cytosol. Dolichol Kinase, Human (Liver) (EC 2.7.1.108), no gene assigned.
- 0.1 Dolichyl Phosphate + Uridine-5'-Diphosphate-Glucose -> Uridine Diphosphate + 0.1 Dolichyl Beta-D-Glucosyl Phosphate, Human Liver Homolog in the cytosol. UDPglucose:Dolichyl-Phosphate Beta-D-Glucosyltransferase (Liver) (EC 2.4.1.117), encoded by ALG5. PMID 8280060.
- 0.1 Dolichyl Beta-D-Glucosyl Phosphate, Human Liver Homolog [cytosol] -> 0.1 Dolichyl Beta-D-Glucosyl Phosphate, Human Liver Homolog [endoplasmic reticulum]. Dolichyl Beta-D-Glucosyl Phosphate Flippase (Liver), no gene assigned. PMID 12137737.
- H2O + 0.1 Dolichyl Beta-D-Glucosyl Phosphate, Human Liver Homolog -> H+ + 0.1 Dolichyl Phosphate + D-Glucose in the endoplasmic reticulum. Dolichyl-Beta-D-Glucosyl-Phosphate Dolichylphosphohydrolase (Liver) (EC 3.1.4.48), no gene assigned. PMID 12137737.
- H2O + 0.1 Dolichyl Phosphate -> Orthophosphate + 0.1 Dolichol, Human Liver Homolog in the endoplasmic reticulum. Dolichyl-Phosphate-Glucose-Glycolipid Alpha-Glucosyltransferase (Liver), encoded by ALG10. EC 2.4.1.- NCD
- 0.1 Dolichyl Phosphate [endoplasmic reticulum] -> 0.1 Dolichyl Phosphate [cytosol]. Dolichyl-Phosphate-Mannose-Glycolipid Alpha-Mannosyltransferase (Liver), no gene assigned.

Genes: ALG10, ALG12, ALG5

Subsystem: N-glycan synthesis